FHL5
Organism: Homo sapiens

Complexes listed under this subunit:
- ACT homodimer complex: FHL5 [CORUM; PMID 11046156]